# Biosynthesis of unsaturated fatty acids (docosanoyl) (PW002408)

Organism: Saccharomyces cerevisiae S288C
Source: YMDB

## Reactions of these enzymes among the pathway's metabolites
1. Palmitic acid + Adenosine triphosphate + Coenzyme A => Adenosine monophosphate + Pyrophosphate + Palmityl-CoA; enzyme: Long-chain-fatty-acid--CoA ligase 3 (FAA3), Long-chain-fatty-acid--CoA ligase 2 (FAA2)
2. stearic acid + Adenosine triphosphate + Coenzyme A <=> Adenosine monophosphate + Pyrophosphate + stearoyl-CoA; enzyme: Long-chain-fatty-acid--CoA ligase 3 (FAA3)
3. Phytosphingosine + Docosanoyl-CoA => hydron + Coenzyme A + Cer 18:0;3/22:0;0; enzyme: Ceramide synthase subunit LIP1 (LIP1)

## Proteins
5-aminolevulinate synthase, mitochondrial (HEM1, YDR232W, P09950); Long-chain-fatty-acid--CoA ligase 3 (FAA3, YIL009W, P39002); Long-chain-fatty-acid--CoA ligase 2 (FAA2, YER015W, P39518); Elongation of fatty acids protein 3 (SUR4, YLR372W, P40319); Ceramide synthase subunit LIP1 (LIP1, SCY_4480, A6ZN14)

## Metabolites
Coenzyme A; Palmitic acid; Adenosine monophosphate; Adenosine triphosphate; L-Serine; 3-Dehydrosphinganine; Pyrophosphate; Phytosphingosine; Palmityl-CoA; Sphinganine; NADPH; NADP; trans-octadec-2-enoyl-CoA; 3-oxooctadecanoyl-CoA; palmitoyl-CoA; malonyl-CoA; stearoyl-CoA; stearic acid; 3-oxoicosanoyl-CoA; 3-oxodocosanoyl-CoA; cerotic acid; hydron; water; oxygen; Carbon dioxide; (2S,3S,4R)-2-aminoicosane-1,3,4-triol; 4-Hydroxysphinganine; Cer 18:0;3/22:0;0; Eicosanoyl-CoA; Docosanoyl-CoA; (3R)-3-hydroxy-stearoyl-CoA; (3R)-3-hydroxy-arachidoyl-CoA; (2E)-eicosenoyl-CoA; (3R)-3-hydroxy-docosanoyl-CoA; trans-docos-2-enoyl-CoA